miRNAs affect animal behavior related to MDD and BD by regulating the expression of genes involved in serotonergic neurotransmission and signaling pathways activated by glucocorticoids, BDNF, Wnt, and guidance cues
MicroRNA-dependent control of neuroplasticity in affective disorders. Helena Caria Martins, et al. Transl Psychiatry. 2021;11:263. PMC8093191, F1

Typical antidepressants, such as SSRIs, block monoamine reuptake by the SERT and, when chronically administered, lead to the desensitization of serotonin receptors (HTR). Signaling by glucocorticoids, BDNF, and Wnt controls multiple physiological functions such as neuronal survival, growth, and plasticity,,. During development, the Netrin-1/DCC pathway plays a critical role in axonal outgrowth toward the prefrontal cortex and the organization of mPFC connectivity in adulthood. Created with BioRender.com. Abbreviations: Stx1A, syntaxin 1A; SERT, serotonin transporter; HTR1A, serotonin receptor 1A; PIK3, phosphoinositide 3-kinase; Akt, protein kinase B; GSK3β, glycogen synthase kinase 3 beta; SSRI, selective serotonin reuptake inhibitor; CRFR1, corticotropin-releasing factor receptor 1; HPA axis, hypothalamus–pituitary–adrenal axis; GR, glucocorticoid receptor; FKBP5, FK506-binding protein 5; HSP90, heat shock protein 90; SGK1, serum- and glucocorticoid-inducible protein kinase-1; Wnt, Wingless-related integration site; Dvl, dishevelled protein; APC, adenomatous polyposis coli protein; CK1, casein kinase 1; TCF, T cell factor; BDNF, brain-derived neurotrophic factor; TrkB, neurotrophic receptor tyrosine kinase 2; PTEN phosphatase and tensin homolog; SIRT1, sirtuin 1; CREB, cAMP response element-binding protein; DUSP1, dual-specific phosphatase 1; MAPK, mitogen-activated protein kinase; ERK, extracellular signal-regulated kinase; Bcl-2, B-cell lymphoma 2; DCC, deleted in colorectal carcinoma; p250GAP, Rho GTPase activating protein 32; RhoA, Ras homolog family, member A; ROCK, Rho-associated coiled-coil kinases; LIMK, LIM motif-containing protein kinase.

Candidate Homo sapiens genes, from OCR of the figure and alias matching: STX1A, HTR1A, GSK3B, FKBP5, APC, CTNNB1, SIRT1, SGK1, PTEN, BDNF, DUSP1, DCC, RHOA
